Amphetamine
Mus musculus, Comparative Toxicogenomics Database, MeSH D000661

Amphetamine results in increased expression of mRNA:
- Comt, Drd1, Drd2, Th (PMID 16916582)
- Bax, Trp53 (PMID 15731293)
- Entpd3 (PMID 31729632)
- Fos (PMID 18632938)
- Fosb (PMID 19710318)
- Gad1 (PMID 23660488)
- Nts (PMID 14698760)
- Pdyn (PMID 12700712)

Amphetamine results in decreased expression of protein:
- Aldh1a1, Atp5f1a, Atp5f1d, Ckmt1 (PMID 23459167)
- Slc18a2, Slc6a3 (PMID 11731100)
- Bcl2 (PMID 15731293)
- Th (PMID 20620199)

Amphetamine results in increased expression of protein:
- Bax, Trp53 (PMID 15731293)
- Calb2, Th (PMID 19059431)
- Cops5, Ran (PMID 23459167)
- Fos (PMID 12699766)

Amphetamine results in decreased phosphorylation of protein:
- Mapk1, Mapk3 (PMID 20620199)
- Creb1 (PMID 19059431)

Amphetamine affects the phosphorylation of protein:
- Creb1 (PMID 16983645)

Amphetamine results in increased expression of mRNA alternative form:
- Drd2 (PMID 17026527)

Amphetamine results in increased expression of protein alternative form:
- Fosb (PMID 12417638)

Amphetamine affects the expression of protein:
- Gad1 (PMID 19059431)

Interactions in context:
- ADORA2A protein affects the reaction [Amphetamine results in increased expression of PDYN mRNA] (PMID 12700712)
- ADORA2A protein results in increased susceptibility to Amphetamine (PMID 12700712)
- ADRA1D protein affects the susceptibility to Amphetamine (PMID 12874602)
- ADRA2C protein results in decreased susceptibility to Amphetamine (PMID 11358337)
- AKT1 protein affects the susceptibility to Amphetamine (PMID 14745448)
- Amphetamine promotes the reaction [MDK gene mutant form results in increased expression of ALAD protein] (PMID 23459167)
- MDK gene mutant form promotes the reaction [Amphetamine results in decreased expression of ALDH1A1 protein] (PMID 23459167)
- [PTN gene mutant form results in increased susceptibility to Amphetamine] which results in decreased expression of ANXA7 protein (PMID 23459167)
- Amphetamine promotes the reaction [MDK gene mutant form results in decreased expression of ATP5F1A protein] (PMID 23459167)
- Amphetamine promotes the reaction [PTN gene mutant form results in decreased expression of ATP5F1A protein] (PMID 23459167)
- Amphetamine inhibits the reaction [MDK gene mutant form results in decreased expression of ATP5F1D protein] (PMID 23459167)
- PTN gene mutant form inhibits the reaction [Amphetamine results in decreased expression of ATP5F1D protein] (PMID 23459167)
- BAX protein results in increased susceptibility to Amphetamine (PMID 15731293)
- BDNF gene mutant form affects the susceptibility to Amphetamine (PMID 11421589)
- CACNA1D protein affects the reaction [Amphetamine results in increased expression of DRD2 mRNA alternative form] (PMID 17026527)
- CACNA1D protein affects the susceptibility to Amphetamine (PMID 17026527)
- Amphetamine results in increased cleavage of and results in increased activity of CASP3 protein (PMID 15731293)
- CCKBR protein affects the susceptibility to Amphetamine (PMID 11403953, 11702094, 16916582)
- [MDK gene mutant form results in decreased susceptibility to Amphetamine] which results in increased expression of CCT2 protein (PMID 23459167)
- CHRM5 gene results in decreased susceptibility to Amphetamine (PMID 19820917)
- CHRM5 protein affects the susceptibility to Amphetamine (PMID 15213703)
- CHRM5 protein mutant form results in decreased susceptibility to Amphetamine (PMID 15213703)
- Baclofen inhibits the reaction [Amphetamine affects the phosphorylation of CREB1 protein] (PMID 16983645)
- CREM protein results in increased susceptibility to Amphetamine (PMID 16899718)
- CYP19A1 gene results in decreased susceptibility to Amphetamine (PMID 12884966)
- DRD2 results in increased susceptibility to Amphetamine (PMID 11790512)
- Amphetamine inhibits the reaction [MDK gene mutant form results in decreased expression of ENO2 protein] (PMID 23459167)
- Amphetamine inhibits the reaction [PTN gene mutant form results in decreased expression of ENO2 protein] (PMID 23459167)
- [Amphetamine co-treated with coomassie Brilliant Blue] results in increased expression of ENTPD1 mRNA (PMID 31729632)
- [MDK gene mutant form results in decreased susceptibility to Amphetamine] which results in increased expression of and results in increased phosphorylation of ERP29 protein (PMID 23459167)
- [PTN gene mutant form results in decreased susceptibility to Amphetamine] which results in increased expression of and results in increased phosphorylation of ERP29 protein (PMID 23459167)
- Amphetamine inhibits the reaction [MDK gene mutant form results in decreased expression of FAH protein] (PMID 23459167)
- HDAC1 gene mutant form promotes the reaction [Amphetamine results in increased expression of FOS mRNA] (PMID 18632938)
- SLC6A3 protein affects the reaction [Amphetamine results in increased expression of FOS protein] (PMID 12699766)
- SR 48692 inhibits the reaction [Amphetamine results in increased expression of FOS protein] (PMID 17276509)
- SCH 23390 inhibits the reaction [Amphetamine results in increased expression of FOSB mRNA] (PMID 19710318)
- GDNF protein affects the susceptibility to Amphetamine (PMID 16943855)
- GNAZ protein results in decreased susceptibility to Amphetamine (PMID 16220329)
- GSK3A gene mutant form results in increased susceptibility to Amphetamine (PMID 20357757)
- GSK3B gene mutant form results in increased susceptibility to Amphetamine (PMID 20357757)
- HINT1 protein affects the susceptibility to Amphetamine (PMID 17203012)
- KCNA1 protein results in increased susceptibility to Amphetamine (PMID 12700677)
- PTN protein inhibits the reaction [Amphetamine results in decreased phosphorylation of MAPK3 protein] (PMID 20620199)
- MDK gene mutant form inhibits the reaction [Amphetamine results in increased expression of RAN protein] (PMID 23459167)
- MDK gene mutant form results in decreased susceptibility to Amphetamine (PMID 23459167)
- NACC1 protein affects the susceptibility to Amphetamine (PMID 17945361)
- NPY protein results in decreased susceptibility to Amphetamine (PMID 12183048)
- PARK7 protein affects the susceptibility to Amphetamine (PMID 15784737)
- PRKN protein promotes the reaction [Amphetamine results in increased abundance of Dopamine] (PMID 12915482)
- PRKN protein results in increased susceptibility to Amphetamine (PMID 12915482)
- PTN gene mutant form results in decreased susceptibility to Amphetamine (PMID 23459167)
- PTN protein inhibits the reaction [Amphetamine results in decreased expression of TH protein] (PMID 20620199)
- PTN protein results in decreased susceptibility to Amphetamine (PMID 20192945)
- [Amphetamine co-treated with coomassie Brilliant Blue] results in increased expression of RBFOX3 protein (PMID 31729632)
- SOD1 protein inhibits the reaction [Amphetamine results in decreased expression of SLC18A2 protein] (PMID 11731100)
- SLC6A9 protein affects the susceptibility to Amphetamine (PMID 15159536)

Effects on cell and tissue processes:
- Amphetamine affects adenosine metabolic process, in Hippocampus (PMID 31729632)
- [Amphetamine affects adenosine metabolic process] which results in increased abundance of Adenosine, in Hippocampus (PMID 31729632)
- [Amphetamine co-treated with coomassie Brilliant Blue] affects ADP metabolic process, in Serum (PMID 31729632)
- [[Amphetamine co-treated with coomassie Brilliant Blue] affects ADP metabolic process] which results in increased abundance of Adenosine Diphosphate, in Serum (PMID 31729632)
- [Amphetamine co-treated with coomassie Brilliant Blue] affects AMP metabolic process, in Serum (PMID 31729632)
- [[Amphetamine co-treated with coomassie Brilliant Blue] affects AMP metabolic process] which results in decreased abundance of Adenosine Monophosphate, in Serum (PMID 31729632)
- Amphetamine results in decreased cell population proliferation, in T-Lymphocytes (PMID 1910138)
- Amphetamine results in increased DNA methylation, in Ventral Striatum (PMID 34015384)
- Cannabidiol inhibits the reaction [Amphetamine results in increased DNA methylation], in Ventral Striatum (PMID 34015384)
- Amphetamine affects dopamine metabolic process, in Hippocampus (PMID 31729632)
- Amphetamine affects dopamine metabolic process, in Corpus Striatum (PMID 31729632)
- [Amphetamine affects dopamine metabolic process] which results in decreased abundance of 3,4-Dihydroxyphenylacetic Acid, in Corpus Striatum (PMID 31729632)
- [Amphetamine affects dopamine metabolic process] which results in increased abundance of 3,4-Dihydroxyphenylacetic Acid, in Hippocampus (PMID 31729632)
- coomassie Brilliant Blue inhibits the reaction [[Amphetamine affects dopamine metabolic process] which results in increased abundance of 3,4-Dihydroxyphenylacetic Acid], in Hippocampus (PMID 31729632)
- Amphetamine affects glutamate metabolic process, in Hippocampus (PMID 31729632)
- Amphetamine affects glutamate metabolic process, in Corpus Striatum (PMID 31729632)
- [Amphetamine affects glutamate metabolic process] which results in decreased abundance of Glutamic Acid, in Hippocampus (PMID 31729632)
- [Amphetamine affects glutamate metabolic process] which results in decreased abundance of Glutamic Acid, in Corpus Striatum (PMID 31729632)
- Amphetamine results in decreased inhibitory postsynaptic potential, in Brain, Neurons (PMID 11790512)
- Amphetamine results in increased locomotion (PMID 24739405)
- Dehydroepiandrosterone inhibits the reaction [Amphetamine results in increased locomotion] (PMID 24739405)
- Amphetamine results in increased locomotion involved in locomotory behavior (PMID 26963248, 31729632)
- coomassie Brilliant Blue inhibits the reaction [Amphetamine results in increased locomotion involved in locomotory behavior] (PMID 31729632)
- nuciferine promotes the reaction [Amphetamine results in increased locomotion involved in locomotory behavior] (PMID 26963248)
- Amphetamine inhibits the reaction [[PINK1 protein affects the susceptibility to Rotenone] which affects long-term synaptic depression], in Corpus Striatum, GABAergic Neurons (PMID 26916954)
- Amphetamine inhibits the reaction [[PINK1 protein affects the susceptibility to Rotenone] which affects long-term synaptic potentiation], in Corpus Striatum, GABAergic Neurons (PMID 26916954)
- Amphetamine affects prepulse inhibition (PMID 18842900)
- Amphetamine results in decreased prepulse inhibition, in Ventral Striatum (PMID 34015384)
- Cannabidiol inhibits the reaction [Amphetamine results in decreased prepulse inhibition], in Ventral Striatum (PMID 34015384)
- Clozapine inhibits the reaction [Amphetamine results in decreased prepulse inhibition], in Ventral Striatum (PMID 34015384)
- D-Aspartic Acid inhibits the reaction [Amphetamine affects prepulse inhibition] (PMID 18842900)
- DDO protein affects the reaction [Amphetamine affects prepulse inhibition] (PMID 18842900)
- Amphetamine affects serotonin metabolic process, in Hippocampus (PMID 31729632)
- Amphetamine affects serotonin metabolic process, in Corpus Striatum (PMID 31729632)
- [Amphetamine affects serotonin metabolic process] which results in decreased abundance of Serotonin, in Hippocampus (PMID 31729632)
- [Amphetamine affects serotonin metabolic process] which results in decreased abundance of Serotonin, in Corpus Striatum (PMID 31729632)
- AM 251 affects the reaction [Amphetamine affects the reaction [PINK1 protein affects the reaction [HU 211 affects transmission of nerve impulse]]], in Brain, Neurons (PMID 26498506)
- Amphetamine affects the reaction [PINK1 protein affects the reaction [HU 211 affects transmission of nerve impulse]], in Brain, Neurons (PMID 26498506)
- Amphetamine affects urate metabolic process, in Hippocampus (PMID 31729632)
- [Amphetamine affects urate metabolic process] which results in decreased abundance of Uric Acid, in Hippocampus (PMID 31729632)
